ITGB1BP1 (Homo sapiens): relations recorded in PhosphoSitePlus

ITGB1BP1 has its phosphorylation controlled by CAMK2A [PMID 9813144, 21983960]; PAK4 [PMID 32005669]; PAK6 [PMID 32005669].